EC 1.5.1.38, FMN reductase (NADPH) (SABIO-RK enzyme)
Other names: FMNH2:NADP+ oxidoreductase; FRP; flavin reductase P; SsuE
Class: Oxidoreductases > Acting on the CH-NH group of donors > With NAD(+) or NADP(+) as acceptor

Reactions measured:
- NADP+ + Reduced FMN <-> H+ + NADPH + Riboflavin-5-phosphate
- H+ + NADPH + Nitrofurazone <-> NADP+ + Reduced nitrofurazone